Polypeptide chain elongation in Dechloromonas aromatica (strain RCB)

Class: Protein biosynthesis

Member: Elongation factor P, gene efp (Daro_2035), UniProt Q47EF1
  Location: Cytoplasm
  Function: Involved in peptide bond synthesis. Stimulates efficient translation and peptide-bond synthesis on native or reconstituted 70S ribosomes in vitro. Probably functions indirectly by altering the affinity of the ribosome for aminoacyl-tRNA, thus increasing their reactivity as acceptors for peptidyl transferase.
  Evidence for the pathway: by sequence model
